An enzyme

## Reaction
* L-fuconate = 2-dehydro-3-deoxy-L-fuconate + H2O

## Reactions in KEGG
* L-Fuconate <=> 2-Dehydro-3-deoxy-L-fuconate + H2O (R03688)

## Substrates
* L-fuconate

## Products
* 2-dehydro-3-deoxy-L-fuconate; H2O

## Pathways
* Fructose and mannose metabolism (map00051)
* Metabolic pathways (map01100)
* Microbial metabolism in diverse environments (map01120)

The enzyme described above: L-fuconate dehydratase
EC 4.2.1.68
Class: Lyases > Carbon-oxygen lyases > Hydro-lyases
Systematic name: L-fuconate hydro-lyase (2-dehydro-3-deoxy-L-fuconate-forming)
Also called: L-fuconate hydro-lyase

## Comment
* Also acts, slowly, on D-arabinonate.

## Orthologs
* L-fuconate dehydratase (fucD, K18334): human ENOSF1

## History
* EC 4.2.1.68 created 1976

## References
* Yuen R and Schachter H. L-Fucose metabolism in mammals. I. Port liver L-fuconate hydro-lyase. Can J Biochem 50:798-806 (1972) PMID:5050937
